Organism: Lactococcus lactis subsp. lactis (strain IL1403) (Streptococcus lactis)

Sub-pathway: (S)-lactate from pyruvate
Step 1 of 1: L-lactate dehydrogenase 1, gene ldh1 (LL1331), UniProt Q01462, EC 1.1.1.27
  (S)-lactate + NAD(+) = pyruvate + NADH + H(+) [RHEA:23444]
  Regulation: Allosterically activated by fructose 1,6-bisphosphate (FBP).
  Location: Cytoplasm
  Function: Catalyzes the conversion of lactate to pyruvate.
  Evidence for the pathway: by sequence model
Step 1 of 1: L-lactate dehydrogenase 2, gene ldh2 (LL0376), UniProt Q9CII4, EC 1.1.1.27
  (S)-lactate + NAD(+) = pyruvate + NADH + H(+) [RHEA:23444]
  Regulation: Allosterically activated by fructose 1,6-bisphosphate (FBP).
  Location: Cytoplasm
  Evidence for the pathway: by sequence model
Step 1 of 1: L-lactate dehydrogenase 3, gene ldh3 (LL1128), UniProt Q9CGG8, EC 1.1.1.27
  (S)-lactate + NAD(+) = pyruvate + NADH + H(+) [RHEA:23444]
  Regulation: Allosterically activated by fructose 1,6-bisphosphate (FBP).
  Location: Cytoplasm
  Function: Catalyzes the conversion of lactate to pyruvate.
  Evidence for the pathway: by sequence model

Pathway: pyruvate fermentation to lactate (fermentation) in Lactococcus lactis subsp. lactis (strain IL1403) (Streptococcus lactis).
